Ancient Metabolisms of a Thermophilic Subseafloor Bacterium
Ancient Metabolisms of a Thermophilic Subseafloor Bacterium. Amy R. Smith, et al. Front Microbiol. 2021;12:764631. PMC8671834, F4

Tricarboxylic Acid (TCA) cycle and related pathways in Ca. A. pyornia. Candidatus A. pyornia has an incomplete TCA cycle and is missing genes that code for two enzymes: citrate synthase and malate dehydrogenase (red arrows o and g). Oxaloacetate can still be produced from L-aspartate and 2-oxoglutarate, and oxaloacetate can be decarboxylated to pyruvate. Acetate can be produced through multiple pathways, including the phosphate acetyltransferase-acetate kinase pathway. The enzymes labeled a – s are as follows: a: pyruvate, orthophosphate dikinase, b: pyruvate kinase, c: pyruvate dehydrogenase, d: acetyl-CoA synthase, e: putative phosphotransacetylase, f: acetate kinase, g: citrate synthase, h and i: aconitase, j: isocitrate dehydrogenase, k: α-ketoglutarate dehydrogenase, l: succinyl-CoA synthetase, m: succinate dehydrogenase, n: fumarase, o: malate dehydrogenase, p: aspartate aminotransferase, q: oxaloacetate decarboxylase, r: pyruvate synthase, s: ATP citrate lyase, and t: malate dehydrogenase (oxaloacetate-decarboxylating)/malic enzyme. PEP, phosphoenolpyruvate.
